MNXR112589: trichloroethene,NADH:oxygen oxidoreductase (formate-forming)

Reaction: NADH (MNXM10) + trichloroethene (MNXM1198) + O2 (MNXM735438) + 2 H2O (WATER) = 4 H(+) (MNXM1) + 2 formate (MNXM39) + 3 chloride (MNXM735978) + NAD(+) (MNXM8)
Mass and charge balanced.
EC numbers: 1.14.12.11 (toluene dioxygenase)

The same reaction in each source database:
- KEGG R09152 (trichloroethene,NADH:oxygen oxidoreductase (formate-forming)): Trichloroethene + Oxygen + 2 H2O + NADH + H+ <=> 2 Formate + 3 Hydrochloric acid + NAD+
- ModelSEED rxn39930 (trichloroethene,NADH:oxygen oxidoreductase (formate-forming)): 2 H2O + NADH + O2 + TCE = NAD + 2 Formate + 4 H+ + 3 Cl-
